Pathway figure: Complement C3-Targeted Therapy: Replacing Long-Held Assertions with Evidence-Based Discovery
Paper: Complement C3-Targeted Therapy: Replacing Long-Held Assertions with Evidence-Based Discovery. Dimitrios C. Mastellos, et al. Trends Immunol. ;38(6):383-394. PMC5447467, F1

Caption: Panel A: Through its dense network of capillaries, the glomerulus serves as the basic blood filtration unit of the kidney. Therefore proper renal function relies largely on the structural and functional integrity of this specialized ‘unit’. Mesangial cells form the so-called mesangium, a stalk-like structure of mesenchymal origin that serves as a support for the glomerular vasculature and also contributes to the blood filtration process, thereby aiding urine formation (panel A). Podocytes are specialized perivascular epithelial cells extending long processes (foot processes, or pedicels) that wrap around glomerular capillaries and contribute to blood ultrafiltration by creating appropriate filtration slits (panel A). Capillary endothelial cells, podocytes and the glomerular basement membrane (GBM) altogether form the glomerular filtration barrier. (Panel B): A derailed complement response can target multiple anatomical sites and structures within the kidney glomerulus, such as the glomerular basement membrane (GBM), the mesangium, and the capillary endothelial cell wall. Excessive complement activation contributes to renal pathology in several clinical indications, including microangiopathies (atypical hemolytic uremic syndrome [aHUS]) and C3 glomerulopathy (C3G). These clinical disorders, although manifested in distinct anatomical compartments of the kidney, share a common profile of complement-specific genetic perturbations and serum biomarkers. Most of these genetic or acquired alterations affect the functionality of complement regulators that normally control autologous complement responses, protecting host surfaces such as the GBM from inflammatory damage (right panel, top schematic). In C3G, complement dysregulation results in autologous complement attack on the GBM and is tightly linked to the formation of electron dense deposits and impaired renal function (left panel). This deregulated response can be driven by genetic factors or autoantibodies (i.e., C3 nephritic factors, C3Nefs) that stabilize the enzymatic complex that cleaves C3 into its bioactive fragments C3a and C3b (panel B). Factor H is a fluid-phase regulator of the alternative pathway (AP) that circulates in the plasma and can attach to host surfaces through high-affinity binding to carbohydrate moieties (e.g., GAGs) (right panel, top schematic). Genetic variations in FH leading to partial or complete loss of its ability to regulate C3 convertase in the fluid phase and on host surfaces have been linked to C3G. Impaired FH function can lead to uncontrolled C3 activation and persistent C3b deposition in the GBM via AP amplification (right panel, middle). Recent studies have shown that targeted C3 inhibition can restore complement regulation in C3G, attenuating multiple drivers of inflammatory damage (right panel, bottom schematic). C3-based inhibitors offer broad control over the detrimental consequences of complement activation in the kidney by simultaneously blocking the generation of multiple effectors (e.g., C3a, C5a, MAC). Abbreviations: iC3b, inactive C3; FH, factor H; CFHRs, complement FH-related proteins; EC, glomerular endothelial cell; GBM, glomerular basement membrane; C3Nef, C3 nephritic factor.
